# CDC27
Organism: Homo sapiens

Complexes listed under this subunit:
CDC27 x2 [PDB; PDB:4rg7]
CDC27 x2, MCPH1 x2 [PDB; PDB:3t1n]
CDC27 x2, ANAPC16 [PDB; PDB:4rg9, PDB:4rg6]
HT_SC_Cluster20: CDC27, CDC16, ANAPC1, CDC23, ANAPC5, ANAPC4, ANAPC2, ANAPC10 [Compleat]
CDC27, CDC16, CDC26, ANAPC1, ANAPC11, CDC23, ANAPC7, ANAPC5, ANAPC4, ANAPC2, ANAPC10 [KEGG-MEDICUS]
APC: CDC27, CDC16, ANAPC1, ANAPC11, CDC23, ANAPC5, ANAPC4, ANAPC2, ANAPC10 [Compleat; PMID 12477395]
Cell division cycle complex (CDC27, CDC16, ANAPC7): CDC27, CDC16, ANAPC7 [CORUM, Compleat; PMID 15916961]
APC-c: CDC27, CDC16, CDC26, ANAPC13, ANAPC1, ANAPC11, CDC23, ANAPC7, ANAPC5, ANAPC4, ANAPC2, ANAPC10 [SIGNOR]
CDC27, CDC20, CDC16, CDC26, ANAPC13, ANAPC1, ANAPC11, CDC23, ANAPC7, ANAPC5, ANAPC4, ANAPC2, ANAPC10 [KEGG-MEDICUS]
Anaphase-promoting complex: CDC27, CDC16, ANAPC1, CDC23, ANAPC7, ANAPC5, ANAPC4, ANAPC2 [CORUM, Compleat; PMID 9469815]
Anaphase-promoting complex: CDC27, CDC16, ANAPC1, CDC23, ANAPC7, ANAPC5, ANAPC4, ANAPC2, ANAPC10 [CORUM, Compleat; PMID 10318877]
anaphase-promoting complex: CDC27, CDC20, CDC16, CDC20B, ANAPC1, ANAPC11, CDC23, ANAPC5, ANAPC4, ANAPC2, FZR1, ANAPC10 [Compleat; PMID 9469814]
CDC27 x2, NEK2 x2, ANAPC15, CDC16 x2, CDC26 x2, ANAPC16, ANAPC13, ANAPC1, ANAPC11, CDC23 x2, ANAPC7 x2, ANAPC5, ANAPC4, ANAPC2, ANAPC10 [PDB; PDB:6tm5]
BUB1B, CDC27 x2, CDC20 x2, CDC16 x2, MAD2L1, CDC26 x2, ANAPC16, ANAPC13, ANAPC1, ANAPC11, CDC23 x2, ANAPC7 x2, ANAPC5, ANAPC4, ANAPC2, ANAPC10 [PDB; PDB:5khu]
UBE2C, CDC27 x2, ANAPC15, CDC20, CDC16 x2, CDC26 x2, ANAPC16, ANAPC13, ANAPC1, ANAPC11, CDC23 x2, ANAPC7 x2, ANAPC5, ANAPC4, ANAPC2, ANAPC10 [PDB; PDB:9n9s, PDB:9n9r]
CDC27 x2, ANAPC15, CDC16 x2, CDC26 x2, ANAPC16, ANAPC13, ANAPC1, ANAPC11, CDC23 x2, ANAPC7 x2, ANAPC5, ANAPC4, ANAPC2, FBXO5 x2, FZR1, ANAPC10 [PDB; PDB:4ui9, PDB:9gaw]
BUB1B, CDC27 x2, ANAPC15, CDC20 x2, CDC16 x2, MAD2L1, CDC26 x2, ANAPC16, ANAPC13, ANAPC1, ANAPC11, CDC23 x2, ANAPC7 x2, ANAPC5, ANAPC4, ANAPC2, ANAPC10 [PDB; PDB:6tlj, PDB:5lcw]
Anaphase-promoting core complex: CDC27 x2, ANAPC15, CDC16 x2, CDC26 x2, ANAPC16, ANAPC13, ANAPC1, ANAPC11, CDC23 x2, ANAPC7 x2, ANAPC5, ANAPC4, ANAPC2, ANAPC10 [ComplexPortal, PDB; PMID 16896351, 9695848, 14755292, 15678131, 16364912; PDB:8pkp, PDB:6tnt, PDB:5g05]
anaphase-promoting complex: UBE2C, BUB1B, CDC27, CDC20, CDC16, CUL7, UBE2S, CDC26, ANAPC16, ANAPC13, ANAPC1, ANAPC11, MAD2L2, CDC23, ANAPC7, ANAPC5, ANAPC4, ANAPC2, FZR1, ANAPC10 [Compleat; PMID 11739784, 10922056, 10318877, 12481031, 19822757, 14657031, 11459825, 18485873, 16364912, 10477750]